EC 4.4.1.36: hercynylcysteine S-oxide lyase

Class: Lyases (EC 4.-.-.-) > Carbon-sulfur lyases (EC 4.4.-.-) > Carbon-sulfur lyases (EC 4.4.1.-)
Reaction catalysed:
- S-(hercyn-2-yl)-L-cysteine S-oxide + AH2 + H(+) = ergothioneine + pyruvate + A + NH4(+)
Rhea reactions: S-(hercyn-2-yl)-L-cysteine S-oxide + AH2 + H(+) = ergothioneine + pyruvate + A + NH4(+) (RHEA:42688)
Comments:
- The enzyme, characterized from the bacterium Mycobacterium smegmatis, cayalyzes the last step in the pathway of ergothioneine biosynthesis.
- The enzyme forms a 2-sulfenohercynine intermediate, which is reduced to ergothioneine non-enzymically by a thiol.
- In vitro, DTT can serve this function.
Cofactors recorded on its proteins: pyridoxal 5'-phosphate (5)
Pathways recorded on its proteins:
- Amino-acid biosynthesis; ergothioneine biosynthesis (5)

Swiss-Prot proteins (5 in 5 organisms):
- Mycobacterium tuberculosis (strain ATCC 25618 / H37Rv): egtE (O69668)
- Mycobacterium tuberculosis (strain CDC 1551 / Oshkosh): egtE (Q7D515)
- Mycolicibacterium smegmatis (strain ATCC 700084 / mc(2)155) (Mycobacterium smegmatis): egtE (A0R5M7)
- Neurospora crassa (strain ATCC 24698 / 74-OR23-1A / CBS 708.71 / DSM 1257 / FGSC 987): egt-2 (A7UX13)
- Schizosaccharomyces pombe (strain 972 / ATCC 24843) (Fission yeast): egt2 (O94431)
